# Rv3087 (Putative diacyglycerol O-acyltransferase Rv3087, P9WKB1), Mycobacterium tuberculosis H37Rv

Lipid metabolism enzyme curated in SwissLipids (SLP:000001176). Curated reactions: 1.

1. di-(9Z)-octadecenoylglycerol + (9Z)-octadecenoyl-CoA => CoA + 1,2,3-tri-(9Z-octadecenoyl)-sn-glycerol (RHEA:45781)